SBML model, repository matthiaskoenig/sbmlutils: BGCT_Basic.ode

XPP model
This model was converted from XPP ode format to SBML using sbmlutils-0.1.5a6.
# Intergation step dt=0.00005
# Simulation time time=13
# SNr-TRN pathway, 1 open and 0 close p open1=1
# SNr-SRN pathway, 1 open and 0 close p open2=1
# Scale factor p KK=1
# Maximum firing rate (Table 1 A) Qmax_i=250 Qmax_d1=65 Qmax_d2=65 Qmax_p1=250 Qmax_p2=300 Qmax_xi=500 Qmax_s=250 Qmax_r=250
# Mean firing threshold (Table 1 B) theta_i=15e-3 theta_d1=19e-3 theta_d2=19e-3 theta_p1=10e-3 theta_p2=9e-3 theta_xi=1e-2 theta_s=15e-3 theta_r=15e-3
# Coupling strength (Table 1 C) v_ee=1.0e-3 v_ei=1.8e-3 v_re=5.0e-5 v_rs=5.0e-4 v_d1e=1.0e-3 v_d1d1=2.0e-4 v_d1s=1.0e-4 v_d2e=7.0e-4 v_d2d2=3.0e-4 v_d2s=5e-5 v_p1d1=1.0e-4 v_p1p2=3.0e-5 v_p2d2=3.0e-4 v_p2p2=0.75e-4 v_p2xi=4.5e-4 v_xip2=4.0e-5 v_es=1.8e-3 v_se=2.2e-3 v_xie=0.1e-3
# Other parameters (Table 1 D) gamma_e=100 alpha=50 beta=200 sigma=0.006 v_sn_phi_n=2.0e-3
# TRN-SRN p v_sr=8.0e-4
# STN-SNr p v_p1xi=3e-4
# delay parameter p tau=0.05
v_sp1=open2*3.5e-5 v_rp1=KK*open1*3.5e-5
# random initial condition init x[1]=0.5*0*ran; x[2]=-1500+6000*ran; x[3]=0.02*ran; x[4]=-2*3.5*ran; x[5]=0.04*ran init x[6]=-0.7+1.5*ran; x[7]=0.001+0.025*ran; x[8]=-0.4+ran; x[9]=0.004+0.013*ran init x[10]=-0.15+0.4*ran; x[11]=0.0005+0.0035*ran; x[12]=-0.12+0.22*ran; x[13]=-0.001+0.0055*ran init x[14]=-0.1+0.2*ran; x[15]=-0.09+0.1*ran; x[16]=-4+7*ran; x[17]=0.025*ran; x[18]=-0.6+2*ran
# sigmoid function for different neural populations
S_i=Qmax_i/(1+exp(-pi/sqrt(3)*(x3-theta_i)/sigma))
S_d1=Qmax_d1/(1+exp(-pi/sqrt(3)*(x5-theta_d1)/sigma))
S_d2=Qmax_d2/(1+exp(-pi/sqrt(3)*(x7-theta_d2)/sigma))
S_p1=Qmax_p1/(1+exp(-pi/sqrt(3)*(x9-theta_p1)/sigma))
S_p2=Qmax_p2/(1+exp(-pi/sqrt(3)*(x11-theta_p2)/sigma))
S_xi=Qmax_xi/(1+exp(-pi/sqrt(3)*(x13-theta_xi)/sigma))
S_s=Qmax_s/(1+exp(-pi/sqrt(3)*(x15-theta_s)/sigma))
S_r=Qmax_r/(1+exp(-pi/sqrt(3)*(x17-theta_r)/sigma))
S_r_lag=Qmax_r/(1+exp(-pi/sqrt(3)*(delay(x17,tau)-theta_r)/sigma))
# --------------------------------cerebral cortex----------------------------------------
x1'=x2 x2'=gamma_e^2*(-x1+S_i)-2*gamma_e*x2
x3'=x4 x4'=alpha*beta*(-x3+v_ee*x1+v_es*S_s-v_ei*S_i)-(alpha+beta)*x4
# ---------------------------------striatum D1--------------------------------------------
x5'=x6 x6'=alpha*beta*(-x5+v_d1e*x1-v_d1d1*S_d1+v_d1s*S_s)-(alpha+beta)*x6
# ---------------------------------striatum D2--------------------------------------------
x7'=x8 x8'=alpha*beta*(-x7+v_d2e*x1-v_d2d2*S_d2+v_d2s*S_s)-(alpha+beta)*x8
# ----------------------------------SNr/GPi-----------------------------------------------
x9'=x10 x10'=alpha*beta*(-x9-v_p1d1*S_d1-v_p1p2*S_p2+v_p1xi*S_xi)-(alpha+beta)*x10
# -----------------------------------GPe--------------------------------------------------
x11'=x12 x12'=alpha*beta*(-x11-v_p2d2*S_d2-v_p2p2*S_p2+v_p2xi*S_xi)-(alpha+beta)*x12
# ------------------------------------STN-------------------------------------------------
x13'=x14 x14'=alpha*beta*(-x13+v_xie*x1-v_xip2*S_p2)-(alpha+beta)*x14
# ------------------------------------SRN--------------------------------------------------
x15'=x16 x16'=alpha*beta*(-x15-v_sp1*S_p1+v_se*x1-v_sr*S_r-v_sr*S_r_lag+v_sn_phi_n)-(alpha+beta)*x16
# -----------------------------------TRN--------------------------------------------------
x17'=x18 x18'=alpha*beta*(-x17-v_rp1*S_p1+v_rs*S_s+v_re*x1)-(alpha+beta)*x18
@ xlo=0, ylo=-10, xhi=13, yhi=150, yp=x1
@ total=13, dt=0.00005, bounds=10e10, maxstore=10e15, delay=1
done
This file has been produced by sbmlutils.
Copyright © 2017 Matthias Koenig
Redistribution and use of any part of this model, with or without modification, are permitted provided that the following conditions are met:
Redistributions of this SBML file must retain the above copyright notice, this list of conditions and the following disclaimer.
Redistributions in a different form must reproduce the above copyright notice, this list of conditions and the following disclaimer in the documentation and/or other materials provided with the distribution.


Rules and equations
- d(x1)/dt = x2
- d(x2)/dt = gamma_e^2 * (-x1 + s_i) - 2 * gamma_e * x2
- d(x3)/dt = x4
- d(x4)/dt = alpha * beta * (-x3 + v_ee * x1 + v_es * s_s - v_ei * s_i) - (alpha + beta) * x4
- d(x5)/dt = x6
- d(x6)/dt = alpha * beta * (-x5 + v_d1e * x1 - v_d1d1 * s_d1 + v_d1s * s_s) - (alpha + beta) * x6
- d(x7)/dt = x8
- d(x8)/dt = alpha * beta * (-x7 + v_d2e * x1 - v_d2d2 * s_d2 + v_d2s * s_s) - (alpha + beta) * x8
- d(x9)/dt = x10
- d(x10)/dt = alpha * beta * (-x9 - v_p1d1 * s_d1 - v_p1p2 * s_p2 + v_p1xi * s_xi) - (alpha + beta) * x10
- d(x11)/dt = x12
- d(x12)/dt = alpha * beta * (-x11 - v_p2d2 * s_d2 - v_p2p2 * s_p2 + v_p2xi * s_xi) - (alpha + beta) * x12
- d(x13)/dt = x14
- d(x14)/dt = alpha * beta * (-x13 + v_xie * x1 - v_xip2 * s_p2) - (alpha + beta) * x14
- d(x15)/dt = x16
- d(x16)/dt = alpha * beta * (-x15 - v_sp1 * s_p1 + v_se * x1 - v_sr * s_r - v_sr * s_r_lag + v_sn_phi_n) - (alpha + beta) * x16
- d(x17)/dt = x18
- d(x18)/dt = alpha * beta * (-x17 - v_rp1 * s_p1 + v_rs * s_s + v_re * x1) - (alpha + beta) * x18
- dt = 5e-05
- time = 13
- qmax_i = 250
- qmax_d1 = 65
- qmax_d2 = 65
- qmax_p1 = 250
- qmax_p2 = 300
- qmax_xi = 500
- qmax_s = 250
- qmax_r = 250
- theta_i = 0.015
- theta_d1 = 0.019
- theta_d2 = 0.019
- theta_p1 = 0.01
- theta_p2 = 0.009
- theta_xi = 0.01
- theta_s = 0.015
- theta_r = 0.015
- v_ee = 0.001
- v_ei = 0.0018
- v_re = 5e-05
- v_rs = 0.0005
- v_d1e = 0.001
- v_d1d1 = 0.0002
- v_d1s = 0.0001
- v_d2e = 0.0007
- v_d2d2 = 0.0003
- v_d2s = 5e-05
- v_p1d1 = 0.0001
- v_p1p2 = 3e-05
- v_p2d2 = 0.0003
- v_p2p2 = 7.5e-05
- v_p2xi = 0.00045
- v_xip2 = 4e-05
- v_es = 0.0018
- v_se = 0.0022
- v_xie = 0.0001
- gamma_e = 100
- alpha = 50
- beta = 200
- sigma = 0.006
- v_sn_phi_n = 0.002
- v_sp1 = open2 * 3.5e-05
- v_rp1 = kk * open1 * 3.5e-05
- s_i = qmax_i / (1 + exp((-pi) / sqrt(3) * (x3 - theta_i) / sigma))
- s_d1 = qmax_d1 / (1 + exp((-pi) / sqrt(3) * (x5 - theta_d1) / sigma))
- s_d2 = qmax_d2 / (1 + exp((-pi) / sqrt(3) * (x7 - theta_d2) / sigma))
- s_p1 = qmax_p1 / (1 + exp((-pi) / sqrt(3) * (x9 - theta_p1) / sigma))
- s_p2 = qmax_p2 / (1 + exp((-pi) / sqrt(3) * (x11 - theta_p2) / sigma))
- s_xi = qmax_xi / (1 + exp((-pi) / sqrt(3) * (x13 - theta_xi) / sigma))
- s_s = qmax_s / (1 + exp((-pi) / sqrt(3) * (x15 - theta_s) / sigma))
- s_r = qmax_r / (1 + exp((-pi) / sqrt(3) * (x17 - theta_r) / sigma))
- s_r_lag = qmax_r / (1 + exp((-pi) / sqrt(3) * (delay(x17, tau) - theta_r) / sigma))
- t = time

Functions
- max(x, y) = {x if x > y; otherwise y}
- min(x, y) = {x if x < y; otherwise y}
- heav(x) = {0 if x < 0; 0.5 if x = 0; 1 if x > 0; otherwise 0}
- mod(x, y) = {x - y * ceiling(x / y) if x < 0 xor y < 0; otherwise x - y * floor(x / y)}

Parameters
open1 = 1; open2 = 1; kk = 1; v_sr = 0.0008; v_p1xi = 0.0003; tau = 0.05;  = 0;  = 0;  = 0;  = 0;  = 0;  = 0
 = 0;  = 0;  = 0;  = 0;  = 0;  = 0;  = 0;  = 0;  = 0;  = 0;  = 0;  = 0
 = 0;  = 0;  = 0;  = 0;  = 0;  = 0;  = 0;  = 0;  = 0;  = 0;  = 0;  = 0
 = 0;  = 0;  = 0;  = 0;  = 0;  = 0; x1 = 0; x2 = 0; x3 = 0; x4 = 0; x5 = 0; x6 = 0
x7 = 0; x8 = 0; x9 = 0; x10 = 0; x11 = 0; x12 = 0; x13 = 0; x14 = 0; x15 = 0; x16 = 0; x17 = 0; x18 = 0

Initial assignments
- None = 
- None = 
- None = 
- None = 
- None = 0.04 * ran
- None = 
- None = 
- None = 
- None = 0.004 + 0.013 * ran
- None = 
- None = 
- None = 
- None = -0.001 + 0.0055 * ran
- None = 
- None = 
- None = 
- None = 
- None = -0.6 + 2 * ran